Text mining of the figure suggests these Homo sapiens genes: EGF, GNRHR, EGFR, SRC, RAF1, ELK1, FSHB

Caption: Schematic of classic signaling pathways activated by GnRH. The classic signaling pathways include the cAMP/PKA/CREB signaling pathway, PKC/MAPK signaling pathway and Ca2+/CaMK II signaling pathway [,,,,,,,]. AC: adenylate cyclase; AP-1: activator protein-1; ATP: adeosine triphosphate; CaMK II: calmodulin-dependent protein kinase II; cAMP: cyclic adenosine monophosphate; CREB: cAMP response element binding; DAG: diacylglycerol; EGF: epidermal growth factor; EGFR: epidermal growth factor receptor; Egr1: early growth response protein 1; ER: endoplasmic reticulum; ERK: extracellular regulated protein kinase; GnRH: gonadotropin-releasing hormone; GnRHR: gonadotropin-releasing hormone receptor; IP3: inositol triphosphate; IP3R: inositol triphosphate receptor; JNK: c-Jun N-terminal kinase; MAPK: mitogen-activated protein kinase; MEK: MAPK/ERK kinase; MKK: mitogen-activated protein kinase kinase; NFAT: nuclear factor of activated T-cells; PKA: protein kinase A; PKC: protein kinase C; PLC: phospholipase C.
Paper: Advances in the Regulation of Mammalian Follicle-Stimulating Hormone Secretion. Hao-Qi Wang, et al. Animals (Basel). 2021 Apr;11(4):1134. PMC8071398, F2
Pathway figure: Classic signaling pathways activated by GnRH
